Ectoine (cpd03727) in ModelSEED biochemistry

formula C6H10N2O2, charge 0, mass 142.0; SMILES CC1=[NH+]CC[C@@H](C(=O)[O-])N1; InChIKey WQXNXVUDBPYKBA-YFKPBYRVSA-N

Synonyms: (6S)-2-methyl-3,4,5,6-tetrahydropyrimidin-1-ium-6-carboxylate; 1,4,5,6-tetrahydro-2-methyl-4-pyrimidine carboxylic acid; L-Ectoine; L-ectoine

KEGG C06231; MetaCyc ECTOINE; ChEBI 58515; BiGG ectoine

Formed in:
- H2O [inside] + ATP [inside] + Ectoine [outside] => ADP [inside] + Phosphate [inside] + H+ [inside] + Ectoine [inside] (rxn05550)
- Ectoine [inside] <=> Ectoine [outside] (rxn50097)
Consumed in:
- H2O + Ectoine => N-gamma-Acetyldiaminobutyrate (rxn04788, EC 4.2.1.108)
- O2 + 2-Oxoglutarate + Ectoine => CO2 + Succinate + 5-Hydroxyectoine (rxn07840, EC 1.14.11.-, 1.14.11.55)
- H2O + Ectoine => N-alpha-Acetyl-L-2,4-diaminobutyrate (rxn16641, EC 3.5.4.44)